TAAR9 (Homo sapiens): relations recorded in Comparative Toxicogenomics Database
Gene-to-gene relations here were derived automatically, often by joining two papers through a shared chemical. They need not mean that one gene acts on the other.

TAAR9 is affected by CGP 52608 [PMID 28238834]; benzo[a]pyrene [PMID 22316170, 27901495]; valproic acid [PMID 29154799].
TAAR9 is in a complex with RORA.